pyrimidine-nucleoside phosphorylase
Rhea reaction RHEA:16037 (part 2 of 2)

Enzyme classification: EC 2.4.2.2, pyrimidine-nucleoside phosphorylase; EC 2.4.2.4, thymidine phosphorylase
Equation: thymidine + phosphate = 2-deoxy-alpha-D-ribose 1-phosphate + thymine
Left side:
- thymidine: CHEBI:17748; formula C10H14N2O5, charge 0; SMILES Cc1cn([C@H]2C[C@H](O)[C@@H](CO)O2)c(=O)[nH]c1=O
- phosphate [hydrogenphosphate]: CHEBI:43474; formula HO4P, charge -2; SMILES O=P([O-])([O-])O
Right side:
- 2-deoxy-alpha-D-ribose 1-phosphate [2-deoxy-α-D-ribose 1-phosphate(2−)]: CHEBI:57259; formula C5H9O7P, charge -2; SMILES O=P([O-])([O-])O[C@@H]1C[C@H](O)[C@@H](CO)O1
- thymine: CHEBI:17821; formula C5H6N2O2, charge 0; SMILES Cc1c[nH]c(=O)[nH]c1=O
Reaction SMILES (left to right): CC1=CN([C@H]2C[C@H](O)[C@@H](CO)O2)C(=O)NC1=O.O=P([O-])([O-])O>>O=P([O-])([O-])O[C@@H]1C[C@H](O)[C@@H](CO)O1.CC1=CNC(=O)NC1=O
Status: approved, chemically balanced.
Gene Ontology function: GO:0009032 thymidine phosphorylase activity
Cross-references: KEGG R01570; EcoCyc THYM-PHOSPH-RXN; MetaCyc THYM-PHOSPH-RXN

- Paraburkholderia xenovorans (strain LB400): ppnP, Pyrimidine/purine nucleoside phosphorylase (Q13FB9; by sequence model)
- Paracidovorax citrulli (strain AAC00-1) (Acidovorax citrulli): ppnP, Pyrimidine/purine nucleoside phosphorylase (A1TNA3; by sequence model)
- Parvibaculum lavamentivorans (strain DS-1 / DSM 13023 / NCIMB 13966): Plav_3461, Putative thymidine phosphorylase (A7HYS8; by sequence model)
- Pectobacterium atrosepticum (strain SCRI 1043 / ATCC BAA-672) (Erwinia carotovora subsp. atroseptica): ppnP, Pyrimidine/purine nucleoside phosphorylase (Q6D871; by sequence model); deoA, Thymidine phosphorylase (Q6D991; by sequence model)
- Pectobacterium carotovorum subsp. carotovorum (strain PC1): ppnP, Pyrimidine/purine nucleoside phosphorylase (C6DB05; by sequence model)
- Pelobacter propionicus (strain DSM 2379 / NBRC 103807 / OttBd1): ppnP, Pyrimidine/purine nucleoside phosphorylase (A1AUE4; by sequence model)
- Photobacterium profundum (strain SS9): ppnP, Pyrimidine/purine nucleoside phosphorylase (Q6LLX8; by sequence model); deoA, Thymidine phosphorylase (Q6LUH3; by sequence model)
- Polaromonas naphthalenivorans (strain CJ2): ppnP, Pyrimidine/purine nucleoside phosphorylase (A1VL72; by sequence model)
- Polaromonas sp. (strain JS666 / ATCC BAA-500): ppnP, Pyrimidine/purine nucleoside phosphorylase (Q12D54; by sequence model); Bpro_1194, Putative thymidine phosphorylase (Q12E97; by sequence model)
- Proteus mirabilis (strain HI4320): deoA, Thymidine phosphorylase (B4EWA3; by sequence model)
- Pseudoalteromonas atlantica (strain T6c / ATCC BAA-1087): ppnP, Pyrimidine/purine nucleoside phosphorylase (Q15VL9; by sequence model)
- Pseudoalteromonas translucida (strain TAC 125): ppnP, Pyrimidine/purine nucleoside phosphorylase (Q3IDP9; by sequence model)
- Pseudomonas aeruginosa (strain ATCC 15692 / DSM 22644 / CIP 104116 / JCM 14847 / LMG 12228 / 1C / PRS 101 / PAO1): ppnP, Pyrimidine/purine nucleoside phosphorylase (Q9I3E3; by sequence model)
- Pseudomonas aeruginosa (strain LESB58): ppnP, Pyrimidine/purine nucleoside phosphorylase (B7UVE8; by sequence model)
- Pseudomonas aeruginosa (strain UCBPP-PA14): ppnP, Pyrimidine/purine nucleoside phosphorylase (Q02K58; by sequence model)
- Pseudomonas entomophila (strain DSM 28517 / CCUG 61470 / CECT 7985 / L48): ppnP, Pyrimidine/purine nucleoside phosphorylase (Q1ICG2; by sequence model)
- Pseudomonas fluorescens (strain ATCC BAA-477 / NRRL B-23932 / Pf-5): ppnP, Pyrimidine/purine nucleoside phosphorylase (Q4K8Z0; by sequence model)
- Pseudomonas fluorescens (strain Pf0-1): ppnP, Pyrimidine/purine nucleoside phosphorylase (Q3K965; by sequence model)
- Pseudomonas fluorescens (strain SBW25): ppnP, Pyrimidine/purine nucleoside phosphorylase (C3K0G3; by sequence model)
- Pseudomonas paraeruginosa (strain DSM 24068 / PA7) (Pseudomonas aeruginosa (strain PA7)): ppnP, Pyrimidine/purine nucleoside phosphorylase (A6V7S3; by sequence model)
- Pseudomonas putida (strain ATCC 47054 / DSM 6125 / CFBP 8728 / NCIMB 11950 / KT2440): ppnP, Pyrimidine/purine nucleoside phosphorylase (Q88F51; by sequence model)
- Pseudomonas putida (strain ATCC 700007 / DSM 6899 / JCM 31910 / BCRC 17059 / LMG 24140 / F1): ppnP, Pyrimidine/purine nucleoside phosphorylase (A5W0W6; by sequence model)
- Pseudomonas putida (strain GB-1): ppnP, Pyrimidine/purine nucleoside phosphorylase (B0KPU9; by sequence model)
- Pseudomonas putida (strain W619): ppnP, Pyrimidine/purine nucleoside phosphorylase (B1JBX3; by sequence model)
- Pseudomonas savastanoi pv. phaseolicola (strain 1448A / Race 6) (Pseudomonas syringae pv. phaseolicola (strain 1448A / Race 6)): ppnP, Pyrimidine/purine nucleoside phosphorylase (Q48KQ0; by sequence model)
- Pseudomonas syringae pv. syringae (strain B728a): ppnP, Pyrimidine/purine nucleoside phosphorylase (Q4ZVE4; by sequence model)
- Pseudomonas syringae pv. tomato (strain ATCC BAA-871 / DC3000): ppnP, Pyrimidine/purine nucleoside phosphorylase (Q884R6; by sequence model)
- Psychrobacter arcticus (strain DSM 17307 / VKM B-2377 / 273-4): ppnP2, Pyrimidine/purine nucleoside phosphorylase 2 (Q4FTI5; by sequence model); ppnP1, Pyrimidine/purine nucleoside phosphorylase 1 (Q4FVM5; by sequence model)
- Psychrobacter cryohalolentis (strain ATCC BAA-1226 / DSM 17306 / VKM B-2378 / K5): ppnP2, Pyrimidine/purine nucleoside phosphorylase 2 (Q1QCI5; by sequence model); ppnP1, Pyrimidine/purine nucleoside phosphorylase 1 (Q1QEQ5; by sequence model)
- Psychromonas ingrahamii (strain DSM 17664 / CCUG 51855 / 37): deoA, Thymidine phosphorylase (A1SYK5; by sequence model); ppnP, Pyrimidine/purine nucleoside phosphorylase (A1SZG8; by sequence model)
- Ralstonia nicotianae (strain ATCC BAA-1114 / GMI1000) (Ralstonia solanacearum): ppnP, Pyrimidine/purine nucleoside phosphorylase (Q8XWC2; by sequence model); RSc0204, Putative thymidine phosphorylase (Q8Y2X7; by sequence model)
- Ralstonia pickettii (strain 12J): ppnP, Pyrimidine/purine nucleoside phosphorylase (B2UBA2; by sequence model)
- Rattus norvegicus (Rat): Tymp, Thymidine phosphorylase (Q5FVR2)
- Rhizobium meliloti (strain 1021) (Ensifer meliloti) (Sinorhizobium meliloti): deoA, Thymidine phosphorylase (Q92T50; by sequence model)
- Rhodopirellula baltica (strain DSM 10527 / NCIMB 13988 / SH1): ppnP, Pyrimidine/purine nucleoside phosphorylase (Q7USA1; by sequence model)
- Rhodopseudomonas palustris (strain ATCC BAA-98 / CGA009): RPA4147, Putative thymidine phosphorylase (Q6N2A3; by sequence model)
- Rhodopseudomonas palustris (strain BisA53): RPE_4149, Putative thymidine phosphorylase (Q07J10; by sequence model)
- Rhodopseudomonas palustris (strain BisB18): RPC_4089, Putative thymidine phosphorylase (Q20Z21; by sequence model)
- Rhodopseudomonas palustris (strain BisB5): RPD_1443, Putative thymidine phosphorylase (Q13B59; by sequence model)
- Rhodopseudomonas palustris (strain TIE-1): Rpal_4625, Putative thymidine phosphorylase (B3QKL9; by sequence model)
- Roseobacter denitrificans (strain ATCC 33942 / OCh 114) (Erythrobacter sp. (strain OCh 114)) (Roseobacter denitrificans): phnN, Bifunctional ribose 1,5-bisphosphokinase-thymidine phosphorylase (Q16A32)
- Saccharophagus degradans (strain 2-40 / ATCC 43961 / DSM 17024): ppnP, Pyrimidine/purine nucleoside phosphorylase (Q21KC3; by sequence model)
- Salmonella agona (strain SL483): ppnP, Pyrimidine/purine nucleoside phosphorylase (B5EWS3; by sequence model); deoA, Thymidine phosphorylase (B5F525; by sequence model)
- Salmonella arizonae (strain ATCC BAA-731 / CDC346-86 / RSK2980): ppnP, Pyrimidine/purine nucleoside phosphorylase (A9MMR9; by sequence model); deoA, Thymidine phosphorylase (A9MRA6; by sequence model)
- Salmonella choleraesuis (strain SC-B67): deoA, Thymidine phosphorylase (Q57G40; by sequence model); ppnP, Pyrimidine/purine nucleoside phosphorylase (Q57SH3; by sequence model)
- Salmonella dublin (strain CT_02021853): ppnP, Pyrimidine/purine nucleoside phosphorylase (B5FKP6; by sequence model); deoA, Thymidine phosphorylase (B5FTC6; by sequence model)
- Salmonella enteritidis PT4 (strain P125109): ppnP, Pyrimidine/purine nucleoside phosphorylase (B5QTE0; by sequence model); deoA, Thymidine phosphorylase (B5R2J7; by sequence model)
- Salmonella gallinarum (strain 287/91 / NCTC 13346): ppnP, Pyrimidine/purine nucleoside phosphorylase (B5R5Y2; by sequence model); deoA, Thymidine phosphorylase (B5R9V0; by sequence model)
- Salmonella heidelberg (strain SL476): ppnP, Pyrimidine/purine nucleoside phosphorylase (B4T8N0; by sequence model); deoA, Thymidine phosphorylase (B4TH00; by sequence model)
- Salmonella newport (strain SL254): ppnP, Pyrimidine/purine nucleoside phosphorylase (B4SW31; by sequence model); deoA, Thymidine phosphorylase (B4T4H1; by sequence model)
- Salmonella paratyphi A (strain AKU_12601): deoA, Thymidine phosphorylase (B5BAJ8; by sequence model); ppnP, Pyrimidine/purine nucleoside phosphorylase (B5BDE2; by sequence model)
- Salmonella paratyphi A (strain ATCC 9150 / SARB42): ppnP, Pyrimidine/purine nucleoside phosphorylase (Q5PFU0; by sequence model); deoA, Thymidine phosphorylase (Q5PK22; by sequence model)
- Salmonella paratyphi B (strain ATCC BAA-1250 / SPB7): ppnP, Pyrimidine/purine nucleoside phosphorylase (A9MX47; by sequence model)
- Salmonella paratyphi C (strain RKS4594): ppnP, Pyrimidine/purine nucleoside phosphorylase (C0Q7R4; by sequence model)
- Salmonella schwarzengrund (strain CVM19633): deoA, Thymidine phosphorylase (B4TU42; by sequence model); ppnP, Pyrimidine/purine nucleoside phosphorylase (B4TZG4; by sequence model)
- Salmonella typhi: deoA, Thymidine phosphorylase (Q8XF46; by sequence model); ppnP, Pyrimidine/purine nucleoside phosphorylase (Q8Z8Y9; by sequence model)
- Salmonella typhimurium (strain LT2 / SGSC1412 / ATCC 700720): deoA, Thymidine phosphorylase (Q7CP66; by sequence model); ppnP, Pyrimidine/purine nucleoside phosphorylase (Q8ZRE7; by sequence model)
- Serratia proteamaculans (strain 568): deoA, Thymidine phosphorylase (A8G9H7; by sequence model); ppnP, Pyrimidine/purine nucleoside phosphorylase (A8GAJ0; by sequence model)
- Shewanella amazonensis (strain ATCC BAA-1098 / SB2B): deoA, Thymidine phosphorylase (A1S475; by sequence model); ppnP, Pyrimidine/purine nucleoside phosphorylase (A1SB70; by sequence model)
- Shewanella baltica (strain OS155 / ATCC BAA-1091): ppnP, Pyrimidine/purine nucleoside phosphorylase (A3CZ93; by sequence model); deoA, Thymidine phosphorylase (A3D7J3; by sequence model)
- Shewanella baltica (strain OS185): ppnP, Pyrimidine/purine nucleoside phosphorylase (A6WHZ7; by sequence model); deoA, Thymidine phosphorylase (A6WRB7; by sequence model)
- Shewanella baltica (strain OS195): ppnP, Pyrimidine/purine nucleoside phosphorylase (A9KX59; by sequence model); deoA, Thymidine phosphorylase (A9KZ79; by sequence model)
- Shewanella baltica (strain OS223): ppnP, Pyrimidine/purine nucleoside phosphorylase (B8E465; by sequence model); deoA, Thymidine phosphorylase (B8E6P5; by sequence model)
- Shewanella denitrificans (strain OS217 / ATCC BAA-1090 / DSM 15013): ppnP, Pyrimidine/purine nucleoside phosphorylase (Q12P69; by sequence model); deoA, Thymidine phosphorylase (Q12QG2; by sequence model)
- Shewanella frigidimarina (strain NCIMB 400): deoA, Thymidine phosphorylase (Q086F9; by sequence model); ppnP, Pyrimidine/purine nucleoside phosphorylase (Q088X9; by sequence model)
- Shewanella halifaxensis (strain HAW-EB4): deoA, Thymidine phosphorylase (B0TQ90; by sequence model); ppnP, Pyrimidine/purine nucleoside phosphorylase (B0TV29; by sequence model)
- Shewanella loihica (strain ATCC BAA-1088 / PV-4): deoA, Thymidine phosphorylase (A3QGT2; by sequence model)
- Shewanella oneidensis (strain ATCC 700550 / JCM 31522 / CIP 106686 / LMG 19005 / NCIMB 14063 / MR-1): ppnP, Pyrimidine/purine nucleoside phosphorylase (Q8E927; by sequence model); deoA, Thymidine phosphorylase (Q8EHK3; by sequence model)
- Shewanella pealeana (strain ATCC 700345 / ANG-SQ1): deoA, Thymidine phosphorylase (A8H727; by sequence model); ppnP, Pyrimidine/purine nucleoside phosphorylase (A8H8U2; by sequence model)
- Shewanella piezotolerans (strain WP3 / JCM 13877): deoA, Thymidine phosphorylase (B8CKI5; by sequence model)
- Shewanella putrefaciens (strain CN-32 / ATCC BAA-453): ppnP, Pyrimidine/purine nucleoside phosphorylase (A4Y2C8; by sequence model); deoA, Thymidine phosphorylase (A4Y9A7; by sequence model)
- Shewanella sediminis (strain HAW-EB3): deoA, Thymidine phosphorylase (A8FYQ8; by sequence model)
- Shewanella sp. (strain ANA-3): ppnP, Pyrimidine/purine nucleoside phosphorylase (A0KRT7; by sequence model); deoA, Thymidine phosphorylase (A0KU08; by sequence model)
- Shewanella sp. (strain MR-4): deoA, Thymidine phosphorylase (Q0HLE9; by sequence model); ppnP, Pyrimidine/purine nucleoside phosphorylase (Q0HNM4; by sequence model)
- Shewanella sp. (strain MR-7): ppnP, Pyrimidine/purine nucleoside phosphorylase (Q0HQ66; by sequence model); deoA, Thymidine phosphorylase (Q0HXQ3; by sequence model)
- Shewanella sp. (strain W3-18-1): ppnP, Pyrimidine/purine nucleoside phosphorylase (A1REI6; by sequence model); deoA, Thymidine phosphorylase (A1RH88; by sequence model)
- Shewanella woodyi (strain ATCC 51908 / MS32): deoA, Thymidine phosphorylase (B1KRP7; by sequence model)
- Shigella boydii serotype 18 (strain CDC 3083-94 / BS512): deoA, Thymidine phosphorylase (B2TZR5; by sequence model); ppnP, Pyrimidine/purine nucleoside phosphorylase (B2U3Z3; by sequence model)
- Shigella boydii serotype 4 (strain Sb227): deoA, Thymidine phosphorylase (Q31SV7; by sequence model); ppnP, Pyrimidine/purine nucleoside phosphorylase (Q325K7; by sequence model)
- Shigella dysenteriae serotype 1 (strain Sd197): deoA, Thymidine phosphorylase (Q327L4; by sequence model); ppnP, Pyrimidine/purine nucleoside phosphorylase (Q32JE0; by sequence model)
- Shigella flexneri: ppnP, Pyrimidine/purine nucleoside phosphorylase (P0C040; by sequence model); deoA, Thymidine phosphorylase (Q83P01; by sequence model)
- Shigella flexneri serotype 5b (strain 8401): deoA, Thymidine phosphorylase (Q0SX29; by sequence model); ppnP, Pyrimidine/purine nucleoside phosphorylase (Q0T7J7; by sequence model)
- Shigella sonnei (strain Ss046): deoA, Thymidine phosphorylase (Q3YU11; by sequence model); ppnP, Pyrimidine/purine nucleoside phosphorylase (Q3Z519; by sequence model)
- Sinorhizobium fredii (strain NBRC 101917 / NGR234): deoA, Thymidine phosphorylase (C3MBH0; by sequence model)
- Sinorhizobium medicae (strain WSM419) (Ensifer medicae): deoA, Thymidine phosphorylase (A6UET3; by sequence model)
- Sodalis glossinidius (strain morsitans): deoA, Thymidine phosphorylase (Q2NW05; by sequence model)
- Sorangium cellulosum (strain So ce56) (Polyangium cellulosum (strain So ce56)): ppnP, Pyrimidine/purine nucleoside phosphorylase (A9FFI1; by sequence model)
- Sphingopyxis alaskensis (strain DSM 13593 / LMG 18877 / RB2256) (Sphingomonas alaskensis): Sala_2473, Putative thymidine phosphorylase (Q1GQ92; by sequence model)
- Staphylococcus aureus (strain COL): pdp, Pyrimidine-nucleoside phosphorylase (Q5HE64; by similarity)
- Staphylococcus aureus (strain MRSA252): pdp, Pyrimidine-nucleoside phosphorylase (Q6GET9; by similarity)
- Staphylococcus aureus (strain MSSA476): pdp, Pyrimidine-nucleoside phosphorylase (Q6G7H4; by similarity)
- Staphylococcus aureus (strain MW2): pdp, Pyrimidine-nucleoside phosphorylase (Q8NVF6; by similarity)
- Staphylococcus aureus (strain Mu50 / ATCC 700699): pdp, Pyrimidine-nucleoside phosphorylase (Q99SC3; by similarity)
- Staphylococcus aureus (strain N315): pdp, Pyrimidine-nucleoside phosphorylase (Q7A4D0; by similarity)
- Staphylococcus aureus (strain NCTC 8325 / PS 47): pdp, Pyrimidine-nucleoside phosphorylase (Q2FWC1; by similarity)
- Staphylococcus aureus (strain USA300): pdp, Pyrimidine-nucleoside phosphorylase (Q2FEZ3; by similarity)
- Staphylococcus aureus (strain bovine RF122 / ET3-1): pdp, Pyrimidine-nucleoside phosphorylase (Q2YUL7; by similarity)
- Staphylococcus epidermidis (strain ATCC 12228 / FDA PCI 1200): pdp, Pyrimidine-nucleoside phosphorylase (Q8CNH8; by similarity)
- Staphylococcus epidermidis (strain ATCC 35984 / DSM 28319 / BCRC 17069 / CCUG 31568 / BM 3577 / RP62A): pdp, Pyrimidine-nucleoside phosphorylase (Q5HM85; by similarity)
- Staphylococcus haemolyticus (strain JCSC1435): pdp, Pyrimidine-nucleoside phosphorylase (Q4L818; by similarity)
- Stutzerimonas stutzeri (strain A1501) (Pseudomonas stutzeri): PST_0860, Putative thymidine phosphorylase (A4VHV6; by sequence model)
- Sulfurimonas denitrificans (strain ATCC 33889 / DSM 1251) (Thiomicrospira denitrificans (strain ATCC 33889 / DSM 1251)): ppnP, Pyrimidine/purine nucleoside phosphorylase (Q30NQ5; by sequence model)
- Sulfurovum sp. (strain NBC37-1): ppnP, Pyrimidine/purine nucleoside phosphorylase (A6QCX3; by sequence model)
- Syntrophotalea carbinolica (strain DSM 2380 / NBRC 103641 / GraBd1) (Pelobacter carbinolicus): ppnP, Pyrimidine/purine nucleoside phosphorylase (Q3A4X0; by sequence model)
- Teredinibacter turnerae (strain ATCC 39867 / T7901): ppnP, Pyrimidine/purine nucleoside phosphorylase (C5BHX0; by sequence model)
- Thiobacillus denitrificans (strain ATCC 25259 / T1): ppnP, Pyrimidine/purine nucleoside phosphorylase (Q3SHT2; by sequence model)
- Tolumonas auensis (strain DSM 9187 / NBRC 110442 / TA 4): ppnP, Pyrimidine/purine nucleoside phosphorylase (C4L823; by sequence model); Tola_2482, Putative thymidine phosphorylase (C4LAA1; by sequence model)
- Trichlorobacter lovleyi (strain ATCC BAA-1151 / DSM 17278 / SZ) (Geobacter lovleyi): ppnP, Pyrimidine/purine nucleoside phosphorylase (B3E2L0; by sequence model)
- Vibrio atlanticus (strain LGP32) (Vibrio splendidus (strain Mel32)): ppnP, Pyrimidine/purine nucleoside phosphorylase (B7VTF8; by sequence model)
- Vibrio campbellii (strain ATCC BAA-1116): ppnP, Pyrimidine/purine nucleoside phosphorylase (A7N609; by sequence model)
- Vibrio cholerae serotype O1 (strain ATCC 39315 / El Tor Inaba N16961): ppnP, Pyrimidine/purine nucleoside phosphorylase (Q9KKY0; by sequence model); deoA, Thymidine phosphorylase (Q9KPL8; by sequence model)
- Vibrio parahaemolyticus serotype O3:K6 (strain RIMD 2210633): ppnP, Pyrimidine/purine nucleoside phosphorylase (Q87K41; by sequence model); deoA, Thymidine phosphorylase (Q87M23; by sequence model)
- Vibrio vulnificus (strain CMCP6): ppnP, Pyrimidine/purine nucleoside phosphorylase (Q8D4S0; by sequence model); deoA, Thymidine phosphorylase (Q8DBT1; by sequence model)
- Vibrio vulnificus (strain YJ016): ppnP, Pyrimidine/purine nucleoside phosphorylase (Q7MGC2; by sequence model); deoA, Thymidine phosphorylase (Q7MI39; by sequence model)
- Wolinella succinogenes (strain ATCC 29543 / DSM 1740 / CCUG 13145 / JCM 31913 / LMG 7466 / NCTC 11488 / FDC 602W) (Vibrio succinogenes): ppnP, Pyrimidine/purine nucleoside phosphorylase (Q7MSS9; by sequence model)
- Yersinia enterocolitica serotype O:8 / biotype 1B (strain NCTC 13174 / 8081): deoA, Thymidine phosphorylase (A1JJ98; by sequence model); ppnP, Pyrimidine/purine nucleoside phosphorylase (A1JNV1; by sequence model)
- Yersinia pestis: deoA, Thymidine phosphorylase (Q74PY8; by sequence model); ppnP, Pyrimidine/purine nucleoside phosphorylase (Q8ZC17; by sequence model)
- Yersinia pestis (strain Pestoides F): ppnP, Pyrimidine/purine nucleoside phosphorylase (A4TPJ3; by sequence model)
- Yersinia pestis bv. Antiqua (strain Angola): ppnP, Pyrimidine/purine nucleoside phosphorylase (A9R2W2; by sequence model)
- Yersinia pestis bv. Antiqua (strain Antiqua): ppnP, Pyrimidine/purine nucleoside phosphorylase (Q1C4F4; by sequence model)
- Yersinia pestis bv. Antiqua (strain Nepal516): ppnP, Pyrimidine/purine nucleoside phosphorylase (Q1CLB9; by sequence model)
- Yersinia pseudotuberculosis serotype I (strain IP32953): ppnP, Pyrimidine/purine nucleoside phosphorylase (Q66DY1; by sequence model); deoA, Thymidine phosphorylase (Q66EV9; by sequence model)
- Yersinia pseudotuberculosis serotype IB (strain PB1/+): ppnP, Pyrimidine/purine nucleoside phosphorylase (B2K6R0; by sequence model)
- Yersinia pseudotuberculosis serotype O:1b (strain IP 31758): ppnP, Pyrimidine/purine nucleoside phosphorylase (A7FLH4; by sequence model); deoA, Thymidine phosphorylase (A7FMH4; by sequence model)
- Yersinia pseudotuberculosis serotype O:3 (strain YPIII): ppnP, Pyrimidine/purine nucleoside phosphorylase (B1JIG6; by sequence model); deoA, Thymidine phosphorylase (B1JL36; by sequence model)

Literature: PMID:8987664, PMID:4978445, PMID:9817849, PMID:27941785, PMID:8782414
